Organism: Arabidopsis thaliana
Source: AGRIS AtRegNet

Targets (4):
- VND7 (AT1G71930), vascular related NAC-domain protein 7: direct, Taylor-Teeples et al. 2014, PMID 25533953
- PHB (AT2G34710), Homeobox-leucine zipper family protein / lipid-binding START domain-containing protein: direct, Taylor-Teeples et al. 2014, PMID 25533953
- MYB83 (AT3G08500), myb domain protein 83: direct, Taylor-Teeples et al. 2014, PMID 25533953
- HCT (AT5G48930), hydroxycinnamoyl-CoA shikimate/quinate hydroxycinnamoyl transferase: direct, Taylor-Teeples et al. 2014, PMID 25533953

Regulon: ZML2 regulon
Regulator gene: AT1G51600, ZIM-LIKE 2
